RHEA:51064: lithocholate + 3'-phosphoadenylyl sulfate = lithocholate 3-sulfate + adenosine 3',5'-bisphosphate + H(+)

Left side:
- lithocholate: CHEBI:29744; formula C24H39O3, charge -1; SMILES C[C@H](CCC(=O)[O-])[C@H]1CC[C@H]2[C@@H]3CC[C@@H]4C[C@H](O)CC[C@]4(C)[C@H]3CC[C@]12C
- 3'-phosphoadenylyl sulfate [3'-phosphonato-5'-adenylyl sulfate(4−)]: CHEBI:58339; formula C10H11N5O13P2S, charge -4; SMILES Nc1ncnc2c1ncn2[C@@H]1O[C@H](COP(=O)([O-])OS(=O)(=O)[O-])[C@@H](OP(=O)([O-])[O-])[C@H]1O
Right side:
- lithocholate 3-sulfate [lithocholate sulfate(2−)]: CHEBI:133940; formula C24H38O6S, charge -2; SMILES C[C@H](CCC(=O)[O-])[C@H]1CC[C@H]2[C@@H]3CC[C@@H]4C[C@H](OS(=O)(=O)[O-])CC[C@]4(C)[C@H]3CC[C@]12C
- adenosine 3',5'-bisphosphate [adenosine 3',5'-bismonophosphate(4−)]: CHEBI:58343; formula C10H11N5O10P2, charge -4; SMILES Nc1ncnc2c1ncn2[C@@H]1O[C@H](COP(=O)([O-])[O-])[C@@H](OP(=O)([O-])[O-])[C@H]1O
- H(+) [hydron]: CHEBI:15378; formula H, charge 1; SMILES [H+]
Reaction SMILES (left to right): [H][C@]12CC[C@]3([H])[C@]([H])(CC[C@@]4(C)[C@@]3([H])CC[C@]4([H])[C@H](C)CCC(=O)[O-])[C@@]1(C)CC[C@@H](O)C2.NC1=NC=NC2=C1N=CN2[C@@H]1O[C@H](COP(=O)([O-])OS(=O)(=O)[O-])[C@@H](OP(=O)([O-])[O-])[C@H]1O>>[H][C@]12CC[C@]3([H])[C@]([H])(CC[C@@]4(C)[C@@]3([H])CC[C@]4([H])[C@H](C)CCC(=O)[O-])[C@@]1(C)CC[C@@H](OS(=O)(=O)[O-])C2.NC1=NC=NC2=C1N=CN2[C@@H]1O[C@H](COP(=O)([O-])[O-])[C@@H](OP(=O)([O-])[O-])[C@H]1O.[H+]
Status: approved, chemically balanced.
Cross-references: Reactome R-HSA-176588.3

Enzymes curated in Swiss-Prot (5 proteins, 4 organisms):
- Homo sapiens (Human): SULT2A1, Sulfotransferase 2A1 (Q06520; physiological direction left-to-right; experimental; PMID:20102295, PMID:2268288); SULT1C3, Sulfotransferase 1C3 (Q6IMI6; physiological direction left-to-right; experimental; PMID:17425406, PMID:28992322)
- Macaca fascicularis (Crab-eating macaque) (Cynomolgus monkey): SULT2A1, Sulfotransferase 2A1 (P52842; physiological direction left-to-right; by similarity)
- Mus musculus (Mouse): Sult2a1, Sulfotransferase 2A1 (P52843; physiological direction left-to-right; by similarity)
- Rattus norvegicus (Rat): Sult2a1, Sulfotransferase 2A1 (P15709; physiological direction left-to-right; by similarity)

Literature: PMID:20102295, PMID:17425406
